von Willebrand factor A domain-containing protein 7
KEGG ortholog K24511
Symbol: VWA7

## Functional classification
- KEGG Orthology (KO) > Brite Hierarchies > Protein families: signaling and cellular processes > Domain-containing proteins not elsewhere classified
- Domain-containing proteins not elsewhere classified > Von Willebrand domain-containing proteins > VWA domain-containing proteins

## Genes in model organisms
- Homo sapiens (human): VWA7
- Mus musculus (house mouse): Vwa7
- Rattus norvegicus (rat): Vwa7
- Danio rerio (zebrafish): vwa7, vwa10.2, vwa11

## References
- Snoek M et al. G7c, a novel gene in the mouse and human major histocompatibility complex class III region, possibly controlling lung tumor susceptibility. Immunogenetics 51:383-6 (2000) doi:10.1007/s002510050634
